Organism: Homo sapiens
Source: UniProt location, location

Members (16):
- ARCN1, COPA, COPB1, COPB2, COPE, COPG1, COPG2, COPZ1, COPZ2, KDELR1, KDELR2, KDELR3, TMED2, TMED3, TMED7, VMA12

Category: COPI-coated vesicle membrane